EC 3.1.26.12: ribonuclease E (BRENDA) (part 1 of 4)
MetaCyc pathways: tRNA processing

Hambraeus, G.; Rutberg, B. Escherichia coli RNase E and RNase G cleave a Bacillus subtilis transcript at the same site in a structure-dependent manner (2004), Arch. Microbiol., 181, 137-143.
Organisms: Escherichia coli
Protein: several strains
Natural substrates and products: Bacillus subtilis aprE leader-lacZ mRNA + H2O -> ? (wild-type and mutant substrate, the latter with an exchange of a G and an A at +31 and +32, respectively, cleavage of the Bacillus subtilis transcript in a structure-dependent manner at the 5' end to the U residue at +12 within a double-stranded segment of an AU-rich sequence, which is part of the stem-loop structure at the 5' end of the transcript)
Substrates and products: the enzyme shows similar cleavage site specificity as RNase G
Specific activity: wild-type and mutant substrate half-lives in vivo in Escherichia coli cells
Names used: RNase E

Klein, F.; Evguenieva-Hackenberg, E. RNase E is involved in 5'-end 23S rRNA processing in alpha-Proteobacteria (2002), Biochem. Biophys. Res. Commun., 299, 780-786.
Organisms: Rhizobium leguminosarum, Rhodobacter capsulatus, Rhodobacter capsulatus DSM 938
Protein: strain ATCC 10004 [Rhizobium leguminosarum]; strain 3764 [Rhodobacter capsulatus, Rhodobacter capsulatus DSM 938]
Natural substrates and products: 23S rRNA + H2O -> ? (RNase E is involved in 5'-end 23S rRNA processing, schematic overview, removal of an internal, transcribed spacer consisting of helices 9 and 10, RNase E is responsible for helix 10 processing, while helix 9 is excised by RNase III) [Rhodobacter capsulatus, Rhizobium leguminosarum, Rhodobacter capsulatus DSM 938]
Substrates and products: 23S rRNA + H2O -> 5.8S-like rRNA + ? (5'-end processing, removal of an internal, transcribed spacer consisting of helices 9 and 10, RNase E is responsible for helix 10 processing, while helix 9 is excised by RNase III) [Rhodobacter capsulatus, Rhizobium leguminosarum, Rhodobacter capsulatus DSM 938]; substrate specificity, the enzyme shows high activity with 5' monophosphorylated RNA, but low activity with 5' triphosphorylated RNA, overview [Rhodobacter capsulatus, Rhizobium leguminosarum, Rhodobacter capsulatus DSM 938]
Metals and ions: Mg2+ [Rhodobacter capsulatus]
pH optimum: 8 (assay at) [Rhodobacter capsulatus, Rhizobium leguminosarum]
Temperature optimum: 32 °C (assay at) [Rhodobacter capsulatus, Rhizobium leguminosarum]
Names used: RNase E [Rhodobacter capsulatus, Rhizobium leguminosarum]

Kaberdin, V.R.; Bizebard, T. Characterization of Aquifex aeolicus RNase E/G (2005), Biochem. Biophys. Res. Commun., 327, 382-392.
Organisms: Aquifex aeolicus
Protein: gene rng
Natural substrates and products: Aquifex aeolicus RNase E/G is able to selectively cleave internucleotide bonds in the 3'-5' direction, and to cut in intercistronic regions of putative tRNA precursors; RNA + H2O -> ? (the enzyme is required for RNA processing and degradation)
Substrates and products: 9SA RNA + H2O -> ?; BR13 RNA + H2O -> ? (i.e. 5'GGGACAGUAUUUG3', 3' fluorescein-labeled substrate); the enzyme prefers 5' monophosphorylated RNA substrates compared to nonphosphorylated or 5' triphosphorylated RNA substrates; site-specific RNase E/G cleavage of RNA using 5'-end-labelled substrates, e.g. L1 RNA, RNAI, and 9S RNA, overview. RNase E/G has a temperature-dependent, endoribonucleolytic activity that is dependent on the 5'-phosphorylation status of RNA. The enzyme site-specifically cleaves oligonucleotides and structured RNAs at locations that are partly overlapping or completely different when compared to the positions of Escherichia coli RNase E and RNase G cleavage sites, RNase E/G shows 3'-5' directionality in cleavage site selection, overview, the cleavage site selection of RNase E/G is temperature-dependent, overview; Omp11 RNA + H2O -> ?; RNA + H2O -> ? (cleavage site specificity is not affected by temperature, selective cleavage at the 5' end of internucleotide bonds in 3' to 5' direction, cleavage pattern, overview); RNA I + H2O -> ?; tRNA precursors + H2O -> ? (the enzyme, cuts intercistronic regions of putative tRNA precursors, overview)
Metals and ions: Mg2+ (required)
pH optimum: 8 (assay at)
Temperature optimum: 45-60 °C (recombinant enzyme); 45-75 °C (assay at, the cleavage site selection of RNase E/G is temperature-dependent, overview)
Temperature range: 30-85 °C (recombinant enzyme)
Cloning: gene rng, overexpression of His10-tagged RNase E/G, Rng, in Escherichia coli strain BL21(DE3); overexpression of His10-tagged enzyme in Escherichia coli strain BL21(DE3)
Purification: recombinant His10-tagged enzyme from Escherichia coli strain BL21(DE3) by His-trap chromatography with or without cleavage of the His-tag by factor Xa; recombinant His10-tagged RNase E/G from Escherichia coli strain BL21(DE3) by metal affinity chromatography, removal of the His-tag by factorXa and dialysis
Names used: AqaRng; RNase E/G; Rng

Callaghan, A.J.; Grossmann, J.G.; Redko, Y.U.; Ilag, L.L.; Moncrieffe, M.C.; Symmons, M.F.; Robinson, C.V.; McDowall, K.J.; Luisi, B.F. Quaternary structure and catalytic activity of the Escherichia coli ribonuclease E amino-terminal catalytic domain (2003), Biochemistry, 42, 13848-13855.
Organisms: Escherichia coli
Substrates and products: 5'ACAGUAUUUG-fluorescein + H2O -> 5'ACAGU + AUUUG-fluorescein (5' monophosphorylated, 3' fluorescein-labeled synthetic substrate with protective 2'-O-methyl groups at all positions based on the 5' cleavage site of pBR322 RNA I); RNase E acts via a scanning mechanism in processing and degradation of RNA
Metals and ions: Mg2+ (required)
Subunits: the enzymes' conserved N-terminal catalytic domain forms homotetramers binding up to four molecules of specific RNA substrate, the tetramers forms a D2 dihedral symmetry, X-ray scattering, analytical ultracentrifugation, mass spectrometry, and circular dichroism used for structure analysis, overview
Molecular weight: 300000 Da (N-terminal catalytic domain homotetramer, analytical ultracentrifugation)
pH optimum: 8.3 (assay at)
Temperature optimum: 37 °C (assay at)
Crystal structure: purified recombinant His-tagged N-terminal RNaseE catalytic N domain, vapour diffusion method, 7 mg/ml protein in solution is mixed in a 1:1 ratio with precipitation solution containing 0.18 M Li2SO4, 0.09 M Tris-HCl, pH 8.5, 27% w/v PEG 4000, and 10% v/v glycerol, X-ray diffraction structure determination and analysis at 3.4 A resolution
Cloning: expression of the His-tagged N-terminal RNaseE catalytic N domain, comprising residues 1-529, in strain BL21(DE3)
Purification: recombinant His-tagged N-terminal RNaseE catalytic N domain from strain BL21(DE3) by metal affinity chromatography and gel filtration to homogeneity
Names used: ribonuclease E; RNase E

Li, Z.; Pandit, S.; Deutscher, M.P. RNase G (CafA protein) and RNase E are both required for the 5' maturation of 16S ribosomal RNA (1999), EMBO J., 18, 2878-2885.
Organisms: Escherichia coli
Protein: gene rne
Natural substrates and products: immature 16S rRNA + H2O -> mature 16S rRNA (RNase G, i.e. CafA protein, and RNase E are both required for the 5' maturation of 16S ribosomal RNA)
Substrates and products: immature 16S rRNA + H2O -> mature 16S rRNA (secondary processing for formation of the mature 5' terminus)
Variants: 16S rRNA 5' maturation is reduced in an rne mutant, altered in a cafA mutant and completely blocked in an rne/cafA double mutant, phenotype, overview
Names used: ribonuclease E; RNase E

Vanzo, n.F.; Li, Y.S.; Py, B.; Blum, E.; Higgins, C.F.; Raynal, L.C.; Krisch, H.M.; Carpousis, A.J. Ribonuclease E organizes the protein interactions in the Escherichia coli RNA degradosome (1998), Genes Dev., 12, 2770-2781.
Organisms: Escherichia coli
Protein: gene rne, strain XA103 and PB4144
Natural substrates and products: the enzyme is part of the RNA degradosome, a large multiprotein machine to process and degrade RNA
Localisation: the enzyme is part of the RNA degradosome, a large multiprotein machine to process and degrade RNA
Variants: functional analysis of enzyme domains by using deletion mutants of RNase E, interaction with degradosome components, overview
Subunits: the enzyme is part of the RNA degradosome, a large multiprotein machine to process and degrade RNA, organization, overview, the enzymes' C-terminal half contains the binding sites for the three other degradosome protein components DEAD-box RNA helicase RhlB, enolase, and polynucleotide phosphorylase PNPase, the C-terminal half of RNase E acts as a scaffold upon which the other components of the complex are assembled, functional analysis of enzyme domains by using deletion mutants of RNase E, overview
Cloning: overexpression of wild-type and truncation mutant enzymes in strain Bl21(DE3), expression in the yeast two-hybrid system, overview
Names used: ribonuclease E; RNase E

Ow, M.C.; Kushner, S.R. Initiation of tRNA maturation by RNase E is essential for cell viability in E. coli (2002), Genes Dev., 16, 1102-1115.
Organisms: Escherichia coli
Protein: several strains, overview, gene rne
Natural substrates and products: 9S rRNA + H2O -> ? (the enzyme is essential for 9S RNA processing); initiation of tRNA 5' maturation by RNase E is essential for cell viability, the enzyme initiates the processing of polycistronic RNA of several operons, e.g. of glyW cysT leuZ, argX hisR leuT proM, or lysT valT lysW valZ lysY lysZlysQ, as well as of monocistronic transcripts such as pheU, pheV, asnT, asnU, asnV, or asnW, mapping of cleavage sites at the 3' end within tRNA precursors, overview, the enzyme is essential for degradation of many mRNAs, e.g. of rpsO; tRNAAsn precursor + H2O -> ?; tRNAHis precursor + H2O -> ?; tRNAPhe precursor + H2O -> ?; tRNAPro precursor + H2O -> ?
Substrates and products: 9S rRNA + H2O -> ?
KM: kinetics of tRNA precursor cleavage at 37°C and 44°C
Specific activity: RNA degradation activity in wild-type and mutant strains, overview
Variants: construction of the rneDELTA645 allele with an introduced stop codon, the mutant strain shows reduced mRNA decay compared to rne wild-type or overexpressing strains
Cloning: expression of wild-type and mutant enzymes in different modified strains, cell growth curves, overview
Names used: RNase E

Ehretsmann, C.P.; Carpousis, A.J.; Krisch, H.M. Specificity of Escherichia coli endoribonuclease RNase E: in vivo and in vitro analysis of mutants in a bacteriophage T4 mRNA processing site (1992), Genes Dev., 6, 149-159.
Organisms: Escherichia coli
Protein: strains N3433 and N3431
Natural substrates and products: the enzyme plays an important role in the processing and degradation of bacteriophage T4 and Escherichia coli mRNAs, mutational processing site analysis, overview
Substrates and products: bacteriophage T4 gene 32 mRNA + H2O -> ? (processing at the -71 site, which forms a stem-loop essential for enzyme activity of RNase E, the putative consensus sequence is RAUUW, mutational disruption of the stem-loop leads to loss of activity, mechanism, overview)
Metals and ions: enzyme assay in presence of Mg2+ and NH4Cl
Inhibitors (-): sequences sequestering the -71 site of bacteriophage T4 gene 32 mRNA inhibit the enzyme
pH optimum: 7.5-7.9 (assay at)
Temperature optimum: 30-45 °C (assay at)
Purification: partially about 100fold by ammonium chloride precipitation, ultracentrifugation, ammonium sulfate fractionation, and gel filtration
Names used: endoribonuclease E; RNase E

Heck, C.; Evguenieva-Hackenberg, E.; Balzer, A.; Klug, G. RNase E enzymes from Rhodobacter capsulatus and Escherichia coli differ in context- and sequence-dependent in vivo cleavage within the polycistronic puf mRNA (1999), J. Bacteriol., 181, 7621-7625.
Organisms: Escherichia coli, Escherichia coli N3433, Rhodobacter capsulatus
Natural substrates and products: puf mRNA + H2O -> ? (degradation) [Escherichia coli, Rhodobacter capsulatus, Escherichia coli N3433]
Substrates and products: puf mRNA + H2O -> ? (initiation of degradation of the 5' pufQ mRNA segment, expressed from plasmids pBPT8 or pBRMOD11 using the bla promoter of plasmid pBR322, the enzyme discriminates between the two sequences GGCUUU and GAUUUU preferring AU-rich sequences) [Escherichia coli, Escherichia coli N3433]; puf mRNA + H2O -> ? (initiation of degradation of the pufLMX segment, the enzyme does not discriminate between the two sequences GGCUUU and GAUUUU) [Rhodobacter capsulatus]
Variants: modification of the RNase E recognition sequence at position 1205 within pufL affects the enzyme activity with substrate puf mRNA, overview [Escherichia coli]; modification of the RNase E recognition sequence at position 1205 within pufL only slightly affects the enzyme activity with substrate puf mRNA, overview [Rhodobacter capsulatus]
Names used: RNase E [Escherichia coli, Rhodobacter capsulatus]

Jiang, X.; Diwa, A.; Belasco, J.G. Regions of RNase E important for 5'-end-dependent RNA cleavage and autoregulated synthesis (2000), J. Bacteriol., 182, 2468-2475.
Organisms: Escherichia coli K-12, Synechocystis sp.
Protein: strains CJ1827 and CJ1828 derived from strain MC1061, gene rne or ams [Escherichia coli K-12]; strain PCC 6803, gene rne [Synechocystis sp.]
Natural substrates and products: RNA + H2O -> ? (the enzyme plays a key role in processing and degradation of RNA in Escherichia coli) [Escherichia coli K-12]
Substrates and products: 5'-capped RNA I.26 + H2O -> ? (low activity, cleavage of the 5' substrate end) [Escherichia coli K-12]; 9S rRNA + H2O -> ? [Synechocystis sp.]; pppRNA I.26 + H2O -> ? (low activity, cleavage of the 5' substrate end) [Escherichia coli K-12]; pRNA I.26 + H2O -> ? (a monophosphate at the 5' end of the RNA I substrate stimulates the enzyme 25-30fold, cleavage of the 5' substrate end) [Escherichia coli K-12]; RNA I + H2O -> ? [Synechocystis sp.]; RNA I + H2O -> ? (cleavage of the 5' substrate end) [Escherichia coli K-12]; RNA I.26 + H2O -> ? [Synechocystis sp.]; RNA I.26 + H2O -> ? (cleavage of the 5' substrate end) [Escherichia coli K-12]
Metals and ions: Mg2+ [Synechocystis sp., Escherichia coli K-12]; NH4+ (enzyme assay in presence of 0.1 M NH4Cl) [Synechocystis sp., Escherichia coli K-12]
Activators (+): a monophosphate at the 5' end of the RNA substrate stimulates the enzyme [Escherichia coli K-12]
Specific activity: relative activity of different strains, comparison of wild-type RNase E and mutant N-RNase E to SynRne of Synechocystis sp., overview [Escherichia coli K-12]; relative activity of SynRne expressed in Escherichia coli compared to the Escherichia coli enzyme, overview [Synechocystis sp.]
Variants: construction of the truncated mutant enzyme N-RNase E consisting of the N-terminal catalytic site, residues 1-498, an enzyme-deficient strain CJ1832 can be complemented by expression of SynRne of Synechocystis sp., but not by Escherichia coli CafA, i.e. RNase G [Escherichia coli K-12]
Subunits: the catalytic site is located at the N-terminus, residues 1-406 [Synechocystis sp.]; the catalytic site is located at the N-terminus, residues 1-413 [Escherichia coli K-12]
pH optimum: 7.5 (assay at) [Synechocystis sp., Escherichia coli K-12]
Temperature optimum: 30 °C (assay at) [Synechocystis sp., Escherichia coli K-12]
Cloning: gene rne, overexpression in Escherichia coli, functional complementation of the RNase E-deficient strain CJ1832 of Escherichia coli [Synechocystis sp.]; overexpression of active His- and Myc-tagged truncated enzyme in strain BL21(DE3) [Escherichia coli K-12]
Purification: recombinant active His- and Myc-tagged truncated enzyme from strain BL21(DE3) by affinity chromatography [Escherichia coli K-12]; recombinant enzyme from Escherichia coli [Synechocystis sp.]
Names used: RNase E [Synechocystis sp., Escherichia coli K-12]; SynRne [Synechocystis sp.]

Kim, K.S.; Sim, S.; Ko, J.H.; Cho, B.; Lee, Y. Kinetic analysis of precursor M1 RNA molecules for exploring substrate specificity of the N-terminal catalytic half of RNase E (2004), J. Biochem., 136, 693-699.
Organisms: Escherichia coli, Escherichia coli JM109
Protein: gene gld [Escherichia coli, Escherichia coli JM109]
Substrates and products: AAUUU-containing RNA oligonucleotide + H2O -> ? (G378 mutant substrate, p23 RNA variant derived from linearized DraI plasmid, in vitro substrate synthesis by SP6 RNA poylmerase) [Escherichia coli, Escherichia coli JM109]; CAUUU-containing RNA oligonucleotide + H2O -> ? (G378 mutant substrate, p23 RNA variant derived from linearized DraI plasmid, in vitro substrate synthesis by SP6 RNA poylmerase) [Escherichia coli, Escherichia coli JM109]; GAUUU-containing RNA oligonucleotide + H2O -> ? (wild-type substrate, best substrate, p23 RNA variant derived from linearized DraI plasmid, in vitro substrate synthesis by SP6 RNA poylmerase) [Escherichia coli, Escherichia coli JM109]; GUUUU-containing RNA oligonucleotide + H2O -> ? (A379 mutant substrate, p23 RNA variant derived from linearized DraI plasmid, in vitro substrate synthesis by SP6 RNA poylmerase) [Escherichia coli, Escherichia coli JM109]; analysis of cleavage site specficity [Escherichia coli, Escherichia coli JM109]; UAUUU-containing RNA oligonucleotide + H2O -> ? (G378 mutant substrate, p23 RNA variant derived from linearized DraI plasmid, in vitro substrate synthesis by SP6 RNA poylmerase) [Escherichia coli]; UUUUU-containing RNA oligonucleotide + H2O -> ? (G378/A379 mutant substrate, p23 RNA variant derived from linearized DraI DN1 or DN34 plasmids, in vitro substrate synthesis by SP6 RNA poylmerase) [Escherichia coli]
KM: 0.00028 mM for UUUUU-containing RNA oligonucleotide (recombinant enzyme N-terminal half, pH 7.5, 30°C) [Escherichia coli]; 0.00032 mM for UUUUU-DN34-containing RNA oligonucleotide (recombinant enzyme N-terminal half, pH 7.5, 30°C) [Escherichia coli]; 0.00037 mM for GUUUU-containing RNA oligonucleotide (recombinant enzyme N-terminal half, pH 7.5, 30°C) [Escherichia coli]; 0.00046 mM for CAUUU-containing RNA oligonucleotide (recombinant enzyme N-terminal half, pH 7.5, 30°C) [Escherichia coli]; 0.00073 mM for AAUUU-containing RNA oligonucleotide (recombinant enzyme N-terminal half, pH 7.5, 30°C) [Escherichia coli]; 0.00081 mM for UAUUU-containing RNA oligonucleotide (recombinant enzyme N-terminal half, pH 7.5, 30°C) [Escherichia coli]; 0.00124 mM for GAUUU-containing RNA oligonucleotide (recombinant enzyme N-terminal half, pH 7.5, 30°C) [Escherichia coli]
kcat: 0.015 s-1 for UUUUU-containing RNA oligonucleotide (recombinant enzyme N-terminal half, pH 7.5, 30°C) [Escherichia coli]; 0.023 s-1 for UUUUU-DN34-containing RNA oligonucleotide (recombinant enzyme N-terminal half, pH 7.5, 30°C) [Escherichia coli]; 0.121 s-1 for GUUUU-containing RNA oligonucleotide (recombinant enzyme N-terminal half, pH 7.5, 30°C) [Escherichia coli]; 0.15 s-1 for CAUUU-containing RNA oligonucleotide (recombinant enzyme N-terminal half, pH 7.5, 30°C) [Escherichia coli]; 0.192 s-1 for AAUUU-containing RNA oligonucleotide (recombinant enzyme N-terminal half, pH 7.5, 30°C) [Escherichia coli]; 0.209 s-1 for UAUUU-containing RNA oligonucleotide (recombinant enzyme N-terminal half, pH 7.5, 30°C) [Escherichia coli]; 0.765 s-1 for GAUUU-containing RNA oligonucleotide (recombinant enzyme N-terminal half, pH 7.5, 30°C) [Escherichia coli]
pH optimum: 7.5 (assay at) [Escherichia coli]
Temperature optimum: 30 °C (assay at) [Escherichia coli]
Cloning: gene rne, expression of His-tagged N-terminal half of RNase E in strain BL21(DE3) [Escherichia coli]
Purification: recombinant His-tagged N-terminal half of RNase E from strain BL21(DE3) [Escherichia coli]
Names used: RNase E [Escherichia coli]

Kaberdin, V.R.; Chao, Y.H.; Lin-Chao, S. RNase E cleaves at multiple sites in bubble regions of RNA I stem loops yielding products that dissociate differentially from the enzyme (1996), J. Biol. Chem., 271, 13103-13109.
Organisms: Escherichia coli K-12
Protein: strains N3433 and N3431
Substrates and products: the enzyme can cleave internucleotide bonds in the bubble regions of duplex RNA segments and in single-stranded regions, mechanism; RNA I + H2O -> ? (full-length RNA I and GGGRNA I encoded by plasmids pBR322, pCML103, or pCML108, RNA binding domain structure, secondary structure of the substrate RNA, complex formation and mechanism, multiple cleavage sites, overview; product: several fragments, product mapping, overview)
Metals and ions: Mg2+
pH optimum: 8 (assay at)
Purification: by affinity chromatography
Names used: RNase E

Mackie, G.A.; Genereaux, J.L.; Masterman, S.K. Modulation of the activity of RNase E in vitro by RNA sequences and secondary structures 5' to cleavage sites (1997), J. Biol. Chem., 272, 609-616.
Organisms: Escherichia coli
Substrates and products: 9S mRNA + H2O -> p5S RNA + ?; cleavage site recognition mechanism, effect on substrate structure alteration by different treatments on cleavage site recognition, overview; S20 mRNA + H2O -> ? (mRNA encoding ribosomal proteins, a single cleavage site at residues 300/301 is preceded by variable 5' extensions); S20 mRNA t160D + H2O -> ? (ribosomal protein encoding RNA); S20 mRNA t175D + H2O -> ? (ribosomal protein encoding RNA, structure mapping, secondary structure modeling, overview); S20 mRNA t194D + H2O -> ? (ribosomal protein encoding RNA, structure mapping, secondary structure modeling, overview); S20 mRNA t84D + H2O -> ? (ribosomal protein encoding RNA, contains a 5' stem loop with three noncanonical A-G pairs, structure mapping, secondary structure modeling, overview); S20 mRNA t87D + H2O -> ? (ribosomal protein encoding RNA)
Names used: RNase E; Rne protein (catalytic domain of RNase E)

Redko, Y.; Tock, M.R.; Adams, C.J.; Kaberdin, V.R.; Grasby, J.A.; McDowall, K.J. Determination of the catalytic parameters of the N-terminal half of Escherichia coli ribonuclease E and the identification of critical functional groups in RNA substrates (2003), J. Biol. Chem., 278, 44001-44008.
Organisms: Escherichia coli
Natural substrates and products: the enzyme is required for rapid decay and correct hydrolytic processing of RNA
Substrates and products: 5' monophosphorylated RNA oligonucleotides + H2O -> ? (several synthetic substrates, overview); RNA processing reaction mechanism and involved functional groups, activity depends on protonated and unprotonated groups, the recognition of a guanosine sequence determinant upstream of the scissile bond via interaction with the exocyclic 2-amino group, the 7N of the nucleobase, and the imino proton or 6-keto group, overview
Metals and ions: Mg2+ (required, optimal at 20 mM in a buffer containing 100 mM NaCl and 0.1% v/v Triton X-100); NaCl (activates the catalytic enzyme domain, optimally at 150 mM)
KM: kinetics, purified recombinant His-tagged N-terminal catalytic domain
pH optimum: 8.3
pH range: 7-9.5 (inactive at pH 6.5 and pH 10.5)
Cloning: expression of His-tagged N-terminal catalytic domain in strain BL21(DE3)
Purification: recombinant His-tagged N-terminal catalytic domain from strain BL21(DE3) by nickel affinity chromatography and gel filtration to over 95% purity
Names used: ribonuclease E

Schubert, M.; Edge, R.E.; Lario, P.; Cook, M.A.; Strynadka, N.C.; Mackie, G.A.; McIntosh, L.P. Structural characterization of the RNase E S1 domain and identification of its oligonucleotide-binding and dimerization interfaces (2004), J. Mol. Biol., 341, 37-54.
Organisms: Escherichia coli
Protein: rne (P21513)
Substrates and products: nucleic acid binding structure, structure-function relationship, overview
Variants: G66S (site-directed mutagenesis, the mutation leads to a dramatic destabilization of the OB fold of the S1 domain and leads to increased temperature sensitivity of the mutant compared to the wild-type enzyme)
Subunits: structural characterization of the RNase E S1 domain, residues 25-125, by NMR, and identification of its oligonucleotide-binding and dimerization interfaces, overview, isolated S1 domain, which shows an OB fold, undergoes a specific monomer-dimer equilibrium in solution with a KD in the millimolar range; tetramer (dimer composed of two dimers, tertiary and quarternary structure, overview)
Crystal structure: purified recombinant detagged isolated S1 domain, residues 35-125, large crystals grow within 4 weeks in 1.65 mM protein containing solution of 20 mM phosphate, pH 6.5, 50 mM NaCl, and 0.05% w/v NaN3 at 4°C, isomorphous crystals are grown by hanging drop vapour diffusion method at 18°C, 1.3 mM protein in 20 mM HEPES, p 6.5, 50 mM NaCl, is mixed with a well solution containing 0.17 M sodium acetate, pH 6.5, 85 mM sodium cacodylate, 50% w/v PEG 8000, and 15% glycerol, X-ray diffraction structure determination and analysis at 2.0 A resolution using single anomalous dispersion or trimethyl lead(IV) acetate derivatives
Cloning: expression of N-terminally His6-tagged wild-type and mutant full-length enzymes, and of isolated N-terminally His6-tagged S1 domain comprising residues 35-125
Purification: recombinant N-terminally His6-tagged wild-type and mutant full-length enzymes, and isolated N-terminally His6-tagged S1 domain by nickel affinity chromatography, removal of the His-tags by thrombin
Names used: RNase E

Soederbom, F.; Svard, S.G.; Kirsebom, L.A. RNase E cleavage in the 5' leader of a tRNA precursor (2005), J. Mol. Biol., 352, 22-27.
Organisms: Escherichia coli
Natural substrates and products: tRNATyrSu3 precursor + H2O -> ? (cleavage in the 5' leader sequence, the enzyme is involved in regulation of cellular tRNA levels)
Substrates and products: tRNATyrSu3 precursor + H2O -> ? (cleavage in the 5' leader sequence, cleavage sites and activity using wild-type and deletion mutant substrates, overview)
Names used: RNase E

Cohen, S.N.; McDowall, K.J. RNase E: still a wonderfully mysterious enzyme (1997), Mol. Microbiol., 23, 1099-1106.
Organisms: Escherichia coli, Rhodobacter capsulatus, Streptomyces lividans
Protein: gene rne, also known as ams or hmp [Escherichia coli]
Natural substrates and products: RNase E is involved in and interacts with functionally and physically polynucleotide phosphorylase, and also with other enzymes implicated in the processing and degradation of RNA, polynuclease phosphorylase, PNPase, degrades the reaction products generated by RNase E [Escherichia coli]
Substrates and products: 9S RNA + H2O -> ? (cleavage site specificity, overview) [Escherichia coli]; cleavage site specificity, overview [Rhodobacter capsulatus, Streptomyces lividans]; the N-terminal catalytic domain is sufficient for catalytic activity, the enzyme shows high RNA binding ability, and cleavage of mRNA and rRNA, RNase E interacts with polynucleotide phosphorylase and other enzymes implicated in the processing and degradation of RNA, cleavage site specificity, overview, RNase E requires the stem loop structure in RNA substrates, altering of the substrate secondary structure alters substrate specificity, overview, the enzymes' arginine-rich RNA-binding site is not essential for activity but allows the degradosome to move progressively along the transcript during degradation [Escherichia coli]; RNA I + H2O -> ? (full-length RNA I by plasmids pBR322 or pACY184, cleavage site specificity, overview) [Escherichia coli]
Localisation: membrane [Escherichia coli]; the enzyme is also part of a high-molecular-weight degradosome, which also contains polynucleotide phosphorylase, but lacks RNase P and RNase III [Escherichia coli]
Variants: rne is an essential gene, its overexpression interferes with cell growth and viability [Escherichia coli]
Subunits: x * 180000, SDS-PAGE, x * 118000, sequence calculation [Escherichia coli]; the Rne protein is composed of an N-terminal catalytic domain, two proline-rich segments, an arginine-rich RNA-binding site ARRBS segment, and a proline-rich and acidic domain, domain organization, overview [Escherichia coli]
Molecular weight: 118000 Da (x * 180000, SDS-PAGE, x * 118000, sequence calculation) [Escherichia coli]; 180000 Da (x * 180000, SDS-PAGE, x * 118000, sequence calculation) [Escherichia coli]
Cloning: overexpression of plasmid-encoded rne gene increases cell doubling time and can lead to plasmid loss or aquisition of mutations that reduce RNase E activity [Escherichia coli]
Names used: ribonuclease E [Escherichia coli, Rhodobacter capsulatus, Streptomyces lividans]; RNase E [Escherichia coli, Rhodobacter capsulatus, Streptomyces lividans]; Rne protein [Escherichia coli]

Diwa, A.A.; Jiang, X.; Schapira, M.; Belasco, J.G. Two distinct regions on the surface of an RNA-binding domain are crucial for RNase E function (2002), Mol. Microbiol., 46, 959-969.
Organisms: Escherichia coli
Natural substrates and products: the enzyme, especially its catalytic N-terminal domain, is essential for RNA processing and degradation, and for cell growth and feedback regulation of RNase E synthesis
Substrates and products: reaction mechanism
Specific activity: feedback regulation activity of wild-type and mutant enzymes, overview
Variants: F57A (site-directed mutagenesis, 91% reduced feedback regulation activity compared to the wild-type enzyme); F67A (site-directed mutagenesis, 94% reduced feedback regulation activity compared to the wild-type enzyme); K106A (site-directed mutagenesis, 60% reduced feedback regulation activity compared to the wild-type enzyme); K112A (site-directed mutagenesis, 94% reduced feedback regulation activity compared to the wild-type enzyme); K37A (site-directed mutagenesis, 94% reduced feedback regulation activity compared to the wild-type enzyme); K38A (site-directed mutagenesis, 49% reduced feedback regulation activity compared to the wild-type enzyme); K43A (site-directed mutagenesis, 33% reduced feedback regulation activity compared to the wild-type enzyme); K71A (site-directed mutagenesis, 56% reduced feedback regulation activity compared to the wild-type enzyme); R109A (site-directed mutagenesis, 78% reduced feedback regulation activity compared to the wild-type enzyme); R48A (site-directed mutagenesis, 49% reduced feedback regulation activity compared to the wild-type enzyme); R64A (site-directed mutagenesis, 77% reduced feedback regulation activity compared to the wild-type enzyme); R87A (site-directed mutagenesis, 16% increased feedback regulation activity compared to the wild-type enzyme); R95A (site-directed mutagenesis, 19% increased feedback regulation activity compared to the wild-type enzyme); Y42A (site-directed mutagenesis, 48% reduced feedback regulation activity compared to the wild-type enzyme); Y60A (site-directed mutagenesis, 99% reduced feedback regulation activity compared to the wild-type enzyme); Y77A (site-directed mutagenesis, 19% reduced feedback regulation activity compared to the wild-type enzyme)
Subunits: three-dimensional enzyme structure with an essential N-terminal RNase E domain of the S1 family RNA-binding domain fold, the residues involved in cell growth and feedback regulation of RNase E synthesis form two cluster, e.g. Phe57, Phe67, and Tyr112, or Lys37 and Tyr60, overview, structural modeling of the S1 domain
Cloning: expression of wild-type and mutant enzymes
Purification: recombinant wild-type and mutant enzymes, purification involves denaturation and renaturation steps due to the poor solubility of the full-length enzyme
Renaturation: recombinant wild-type and mutant enzymes, purification involves denaturation and renaturation steps due to the poor solubility of the full-length enzyme
Names used: the enzyme belongs to the S1 family of RNA-binding enzymes; RNase E